Caption: Mechanism of β-arrestin-dependent APJ desensitization and endocytosis. Apelin-36 binds to APJ and forms APJ/apelin-36 complex, which is localized to intracellular lysosome through Rab7 signaling pathway, leading to persistent desensitization of APJ, while apelin-13 forms APJ/apelin-13 complex with APJ and then rapidly circulates APJ to the cell surface through Rab4 signaling pathway, leading to transient desensitization of APJ.
Paper: The Role of Apelin/Apelin Receptor in Energy Metabolism and Water Homeostasis: A Comprehensive Narrative Review. Gonghui Hu, et al. Front Physiol. 2021;12:632886. PMC7928310, F3
Pathway figure: Beta-arrestin-dependent APJ desensitization and endocytosis
